pathway: Regulation and Cell signaling

ModelSEED model template for core metabolism, version 6. Each reaction is followed by the functional roles that bring it into a model.

H2O + Pyruvate + Ubiquinone-8 => CO2 + Acetate + Ubiquinol-8 (rxn09167; conditional)
  requires: Pyruvate oxidase [ubiquinone, cytochrome] (EC 1.2.2.2) OR pyruvate dehydrogenase (quinone) (EC 1.2.5.1)